Pathway figure: NFE2L2-dependent genes in ferroptosis
Paper: NFE2L2 and ferroptosis resistance in cancer therapy. Daolin Tang, et al. Cancer Drug Resist. 2024;7(NA). PMC11555182, F2
Automatic matches of the figure's words to Homo sapiens gene names (unchecked): NFE2L2, HERC2, TFRC, SLC40A1, HMOX1, SLC7A11, SLC3A2, NCOA4, FTH1, FTL, FECH, ABCB6, AIFM2, GSS, PIR, MT1G, G6PD, NQO1, MGST1, ACSL4, GPX4, GSR

Caption: NFE2L2-dependent genes in ferroptosis. Ferroptosis, a form of oxidative cell death, can be triggered by increased iron accumulation or the inhibition of antioxidant systems. Fe3+ is taken up by TFRC and exported by SLC40A1. Inside the cell, Fe3+ is reduced to Fe2+, with excess iron stored in ferritin (composed of FTH1 and FTL) or sequestered by MT1G. Conversely, autophagic degradation of ferritin via NCOA4 can elevate the labile iron pool, a process regulated by HERC2-mediated degradation of NCOA4 through the ubiquitin-proteasome system. HMOX1 also contributes to the labile iron pool by catalyzing heme degradation. Iron is utilized in mitochondria for heme synthesis via FECH and ABCB6 or transported to the nucleus by PIR, which suppresses autophagy by limiting the cytosolic translocation of HMGB1. Excess iron can lead to oxidative stress and ROS production via the Fenton reaction, which can be countered by NQO1, HMOX1, or G6PD. ACSL4 is a key regulator of ferroptosis, producing PUFAs for subsequent ALOX-mediated lipid peroxidation. MGST1 inhibits ALOX activity through direct interaction, while MUFAs may competitively inhibit PUFA lipid peroxidation. Multiple mechanisms inhibit excessive lipid peroxidation, with GPX4 playing a central role by using GSH to neutralize lipid peroxides. GSH levels are positively regulated by the system xc--mediated cystine uptake and subsequent cysteine production, with SLC7A11 and SLC3A2 as key components. GCL (composed of GCLC and GCLM) is the rate-limiting enzyme in GSH synthesis, and GSSG can be reduced back to GSH by GSR. AIFM2 provides a GPX4-independent anti-ferroptotic pathway through various mechanisms, including the production of CoQ10 or vitamin K, or activation of ESCRT-III membrane repair pathways. 4-HNE, an end product of lipid peroxidation, is detoxified by the ALDH family. NFE2L2-dependent genes are highlighted in green, while positive regulators of ferroptosis are shown in red. NFE2L2: NFE2-like basic leucine zipper transcription factor 2; TFRC: transferrin receptor; SLC40A1: solute carrier family 40 member 1; FTH1: ferritin heavy chain 1; FTL: ferritin light chain; MT1G: metallothionein 1G; NCOA4: nuclear receptor coactivator 4; HERC2: HECT and RLD domain containing E3 ubiquitin protein ligase 2; HMOX1: heme oxygenase 1; FECH: ferrochelatase; ABCB6: ATP-binding cassette subfamily B member 6; PIR: pirin; HMGB1: high mobility group box 1; ROS: reactive oxygen species; NQO1: quinone oxidoreductase-1; G6PD: glucose-6-phosphate dehydrogenase; ACSL4: acyl-CoA synthetase long-chain family member 4; PUFAs: polyunsaturated fatty acids; ALOX: lipoxygenase; MGST1: microsomal glutathione S-transferase 1; MUFAs: monounsaturated fatty acids; GPX4: glutathione peroxidase 4; GSH: glutathione; GCL: glutamate-cysteine ligase; GCLC: glutamate-cysteine ligase catalytic subunit; CGLM: glutamate-cysteine ligase modifier subunit; GSSG: oxidized glutathione; GSR: glutathione reductase; AIFM2: apoptosis-inducing factor mitochondria-associated 2; CoQ10: coenzyme Q10; ESCRT-III: endosomal sorting complex required for transport-III; 4-HNE: 4-hydroxynonenal; ALDH: aldehyde dehydrogenase
